NDST4 (Homo sapiens): relations recorded in Comparative Toxicogenomics Database
Pathway Commons computed the links between genes from records about chemicals. Many just mean that two genes share a chemical or a treatment in the cited papers.

NDST4 has its expression controlled by NOG [PMID 27188386].
NDST4 is affected by CGP 52608 [PMID 28238834]; aflatoxin B1 [PMID 30157460]; benzo[a]pyrene [PMID 27901495]; bis(2-ethylhexyl) phthalate [PMID 31163220]; bisphenol A [PMID 31601247]; carbamazepine [PMID 25979313]; cyclosporin A [PMID 20106945]; dorsomorphin [PMID 27188386]; fulvestrant [PMID 31601247]; mercury dibromide [PMID 27188386]; phenylmercury acetate [PMID 26272509, 27188386]; silicon dioxide [PMID 25895662]; sodium arsenite [PMID 29301061]; trichostatin A [PMID 27188386]; valproic acid [PMID 23179753, 24935251, 25979313, 27188386, 28001369]; vorinostat [PMID 27188386].
NDST4 is in a complex with RORA.